# xanthoxin dehydrogenase (ABA2, UniProt Q9C826)

Organism: Arabidopsis thaliana
Cofactors: molybdenum cofactor (Moco)
EC: 1.1.1.288

## Reactions catalysed
xanthoxin + NAD => NADH + Hydrogen Ion + abscisic aldehyde
9-cis-Violaxanthin + NAD => abscisic aldehyde + Hydrogen Ion + NADH

## Function
Xanthoxin dehydrogenase, located in the cytosol, catalyzes the fourth reaction in abscisic acid biosynthesis whereby xanthoxin is converted to abscisic aldehyde. It requires a molybdenum cofactor (MoCo).